15-hydroxysolavetivone (cpd24534) in ModelSEED biochemistry

formula C15H22O2, charge 0, mass 234.0; SMILES C=C(C)[C@@H]1CC[C@@]2(C1)C(CO)=CC(=O)C[C@H]2C; InChIKey JPVDGXUSNAEUIC-JMSVASOKSA-N

MetaCyc CPD-4741

Formed in:
- O2 + Solavetivone + Donor-H2 <=> H2O + Acceptor + 15-hydroxysolavetivone (rxn23195, EC 1.14.-.-)
- 2-dehydrolubimin => 15-hydroxysolavetivone (rxn24016)